# exodeoxyribonuclease V alpha subunit
KEGG ortholog K03581
Symbol: recD
EC: 3.1.11.5

## Pathways
Homologous recombination (map03440)

## Functional classification
KEGG Orthology (KO) > Brite Hierarchies > Protein families: genetic information processing > DNA repair and recombination proteins
Enzymes > 3. Hydrolases > 3.1  Acting on ester bonds > 3.1.11  Exodeoxyribonucleases producing 5'-phosphomonoesters > 3.1.11.5  exodeoxyribonuclease V
DNA repair and recombination proteins > Prokaryotic type > DSBR (double strand breaks repair) > HR (homologous recombination) > RecBC pathway proteins

## Genes in model organisms
Escherichia coli K-12 MG1655: recD
Bacillus subtilis subsp. subtilis 168: yrrC
Mycobacterium tuberculosis H37Rv: recD
Pseudomonas aeruginosa PAO1: recD
Synechocystis sp. PCC 6803: sll7106

## Cross-references
COG: COG0507
GO: 0008854

## References
Dillingham MS and Kowalczykowski SC. RecBCD enzyme and the repair of double-stranded DNA breaks. Microbiol Mol Biol Rev 72:642-71, Table of Contents (2008) doi:10.1128/MMBR.00020-08
Amundsen SK et al. The RecD subunit of the Escherichia coli RecBCD enzyme inhibits RecA loading, homologous recombination, and DNA repair. Proc Natl Acad Sci U S A 97:7399-404 (2000) doi:10.1073/pnas.130192397
